Organism: Rhodococcus opacus (strain B4)

Member: Proteasome-associated ATPase, gene arc (ROP_05870), UniProt C1ASQ2
  Function: ATPase which is responsible for recognizing, binding, unfolding and translocation of pupylated proteins into the bacterial 20S proteasome core particle. May be essential for opening the gate of the 20S proteasome via an interaction with its C-terminus, thereby allowing substrate entry and access to the site of proteolysis. Thus, the C-termini of the proteasomal ATPase may function like a 'key in a lock' to induce gate opening and therefore regulate proteolysis.
  Evidence for the pathway: by sequence model
Member: Pup--protein ligase, gene pafA (ROP_05790), UniProt C1ASP4, EC 6.3.1.19
  ATP + [prokaryotic ubiquitin-like protein]-L-glutamate + [protein]-L-lysine = ADP + phosphate + N(6)-([prokaryotic ubiquitin-like protein]-gamma-L-glutamyl)-[protein]-L-lysine.
  Evidence for the pathway: by sequence model
Member: Proteasome subunit alpha, gene prcA (ROP_05810), UniProt C1ASP6
  Regulation: The formation of the proteasomal ATPase ARC-20S proteasome complex, likely via the docking of the C-termini of ARC into the intersubunit pockets in the alpha-rings, may trigger opening of the gate for substrate entry. Interconversion between the open-gate and close-gate conformations leads to a dynamic regulation of the 20S proteasome proteolysis activity.
  Location: Cytoplasm
  Function: Component of the proteasome core, a large protease complex with broad specificity involved in protein degradation.
  Evidence for the pathway: by sequence model
Member: Proteasome subunit beta, gene prcB (ROP_05820), UniProt C1ASP7, EC 3.4.25.1
  Cleavage of peptide bonds with very broad specificity.
  Regulation: The formation of the proteasomal ATPase ARC-20S proteasome complex, likely via the docking of the C-termini of ARC into the intersubunit pockets in the alpha-rings, may trigger opening of the gate for substrate entry. Interconversion between the open-gate and close-gate conformations leads to a dynamic regulation of the 20S proteasome proteolysis activity.
  Location: Cytoplasm
  Evidence for the pathway: by sequence model
Member: Prokaryotic ubiquitin-like protein Pup, gene pup (ROP_05830), UniProt C1ASP8
  Function: Protein modifier that is covalently attached to lysine residues of substrate proteins, thereby targeting them for proteasomal degradation. The tagging system is termed pupylation.
  Evidence for the pathway: by sequence model

Pathway: proteasomal Pup-dependent pathway (protein degradation) in Rhodococcus opacus (strain B4).
